Equation: hexadecanal + NAD(+) + CoA = hexadecanoyl-CoA + NADH + H(+)
Left side:
- hexadecanal: CHEBI:17600; formula C16H32O, charge 0; SMILES CCCCCCCCCCCCCCCC=O
- NAD(+) [NAD(1−)]: CHEBI:57540; formula C21H26N7O14P2, charge -1; SMILES NC(=O)c1ccc[n+]([C@@H]2O[C@H](COP(=O)([O-])OP(=O)([O-])OC[C@H]3O[C@@H](n4cnc5c(N)ncnc54)[C@H](O)[C@@H]3O)[C@@H](O)[C@H]2O)c1
- CoA [coenzyme A(4−)]: CHEBI:57287; formula C21H32N7O16P3S, charge -4; SMILES CC(C)(COP(=O)([O-])OP(=O)([O-])OC[C@H]1O[C@@H](n2cnc3c(N)ncnc32)[C@H](O)[C@@H]1OP(=O)([O-])[O-])[C@@H](O)C(=O)NCCC(=O)NCCS
Right side:
- hexadecanoyl-CoA [palmitoyl-CoA(4−)]: CHEBI:57379; formula C37H62N7O17P3S, charge -4; SMILES CCCCCCCCCCCCCCCC(=O)SCCNC(=O)CCNC(=O)[C@H](O)C(C)(C)COP(=O)([O-])OP(=O)([O-])OC[C@H]1O[C@@H](n2cnc3c(N)ncnc32)[C@H](O)[C@@H]1OP(=O)([O-])[O-]
- NADH [NADH(2−)]: CHEBI:57945; formula C21H27N7O14P2, charge -2; SMILES NC(=O)C1=CN([C@@H]2O[C@H](COP(=O)([O-])OP(=O)([O-])OC[C@H]3O[C@@H](n4cnc5c(N)ncnc54)[C@H](O)[C@@H]3O)[C@@H](O)[C@H]2O)C=CC1
- H(+) [hydron]: CHEBI:15378; formula H, charge 1; SMILES [H+]
Reaction SMILES (left to right): [H]C(=O)CCCCCCCCCCCCCCC.NC(=O)C1=CC=C[N+]([C@@H]2O[C@H](COP(=O)([O-])OP(=O)([O-])OC[C@H]3O[C@@H](N4C=NC5=C4N=CN=C5N)[C@H](O)[C@@H]3O)[C@@H](O)[C@H]2O)=C1.CC(C)(COP(=O)([O-])OP(=O)([O-])OC[C@H]1O[C@@H](N2C=NC3=C2N=CN=C3N)[C@H](O)[C@@H]1OP(=O)([O-])[O-])[C@@H](O)C(=O)NCCC(=O)NCCS>>CCCCCCCCCCCCCCCC(=O)SCCNC(=O)CCNC(=O)[C@H](O)C(C)(C)COP(=O)([O-])OP(=O)([O-])OC[C@H]1O[C@@H](N2C=NC3=C2N=CN=C3N)[C@H](O)[C@@H]1OP(=O)([O-])[O-].NC(=O)C1=CN([C@@H]2O[C@H](COP(=O)([O-])OP(=O)([O-])OC[C@H]3O[C@@H](N4C=NC5=C4N=CN=C5N)[C@H](O)[C@@H]3O)[C@@H](O)[C@H]2O)C=CC1.[H+]
Status: approved, chemically balanced.

Literature: PMID:4343165

Enzyme classification: EC 1.2.1.42, hexadecanal dehydrogenase (acylating)
Gene Ontology function: GO:0047104 hexadecanal dehydrogenase (acylating) activity
Cross-references: MetaCyc 1.2.1.42-RXN; KEGG R01277
Rhea entry RHEA:19705.
